Organism: Homo sapiens
Type: enzyme
EC: 1.7.-.-
Location: Mitochondrion
General function: Involved in catalytic activity
Specific function: Probable oxidoreductase
Domains: MOSC (PF03473), MOSC_N (PF03476)

Associated metabolites:
Molybdenum

Gene Ontology:
Function: molybdenum ion binding; pyridoxal phosphate binding; cation binding; ion binding; metal ion binding; transition metal ion binding; binding; catalytic activity; cofactor binding

References:
PMID 14702039, PMID 15489334, PMID 16710414

Protein: MOSC domain-containing protein 1, mitochondrial (gene MOSC1, UniProt Q5VT66, HMDBP10686, locus 1q41)